MNXR173112: ITP:D-glucose 6-phosphotransferase

Reaction: ITP (MNXM1103428) + beta-D-glucose (MNXM1364060) = IDP (MNXM1104559) + beta-D-glucose 6-phosphate (MNXM1105856) + H(+) (MNXM1)
Mass and charge balanced.
Compounds:
- ITP (MNXM1103428; chebi:61402), C10H11N4O14P3, charge -4, SMILES O=C1NC=NC2=C1N=CN2[C@@H]1O[C@H](COP(=O)([O-])OP(=O)([O-])OP(=O)([O-])[O-])[C@@H](O)[C@H]1O
- beta-D-glucose (MNXM1364060; chebi:15903), C6H12O6, charge 0, SMILES OC[C@H]1O[C@@H](O)[C@H](O)[C@@H](O)[C@@H]1O
- IDP (MNXM1104559; chebi:58280), C10H11N4O11P2, charge -3, SMILES O=C1NC=NC2=C1N=CN2[C@@H]1O[C@H](COP(=O)([O-])OP(=O)([O-])[O-])[C@@H](O)[C@H]1O
- beta-D-glucose 6-phosphate (MNXM1105856; chebi:58247), C6H11O9P, charge -2, SMILES O=P([O-])([O-])OC[C@H]1O[C@@H](O)[C@H](O)[C@@H](O)[C@@H]1O
- H(+) (MNXM1; mnx:PROTON), H, charge 1, SMILES [H+]
EC numbers: 2.7.1.1 (hexokinase)

The same reaction in each source database:
- ModelSEED rxn15059 (ITP:D-glucose 6-phosphotransferase; R00725): ITP + beta-D-Glucose = H+ + IDP + beta-D-Glucose 6-phosphate
